MNXR101039: D-lactate dehydrogenase

Reaction: ubiquinone-8 + (R)-lactate = ubiquinol-8 + pyruvate
Mass and charge balanced.
Compounds:
- ubiquinone-8 (MNXM1368798; chebi:61683), C49H74O4, charge 0, SMILES COC1=C(OC)C(=O)C(C/C=C(\C)CC/C=C(\C)CC/C=C(\C)CC/C=C(\C)CC/C=C(\C)CC/C=C(\C)CC/C=C(\C)CCC=C(C)C)=C(C)C1=O
- (R)-lactate (MNXM1371362; chebi:16004), C3H5O3, charge -1, SMILES C[C@@H](O)C(=O)[O-]
- ubiquinol-8 (MNXM191; chebi:61682), C49H76O4, charge 0, SMILES COC1=C(O)C(C)=C(C/C=C(\C)CC/C=C(\C)CC/C=C(\C)CC/C=C(\C)CC/C=C(\C)CC/C=C(\C)CC/C=C(\C)CCC=C(C)C)C(O)=C1OC
- pyruvate (MNXM23; chebi:15361), C3H3O3, charge -1, SMILES CC(=O)C(=O)[O-]
EC numbers: 1.1.-.-; 1.1.2.4 (D-lactate dehydrogenase (cytochrome)); 1.1.5.-

The same reaction in each source database:
- BiGG LDH_D2 (D-lactate dehydrogenase): Pyruvate + Ubiquinol-8 = D-Lactate + Ubiquinone-8
- Rhea 29079: ubiquinone-8 + (R)-lactate = ubiquinol-8 + pyruvate
- ModelSEED rxn08783 (DLACTDEHYDROGFAD-RXN.c.metaexp.CPD-9956_UBIQUINONE-8; D-lactate dehydrogenase): D-Lactate + Ubiquinone-8 = Pyruvate + Ubiquinol-8
- ModelSEED rxn36711 (DLACTDEHYDROGFAD-RXN.p.metaexp.CPD-9956_UBIQUINONE-8; D-lactate dehydrogenase): D-Lactate + Ubiquinone-8 = Pyruvate + Ubiquinol-8
- ModelSEED rxn37594 (DLACTDEHYDROGFAD-RXN.c.plantexp.UBIQUINOL-8_UBIQUINONE-8): D-Lactate + Ubiquinone-8 = Pyruvate + ubiquinol(8)
- ModelSEED rxn37598 (DLACTDEHYDROGFAD-RXN.w.plantexp.UBIQUINOL-8_UBIQUINONE-8): D-Lactate + Ubiquinone-8 = Pyruvate + ubiquinol(8)
- ModelSEED rxn37677 (DLACTDEHYDROGFAD-RXN.w.araexp.CPD-9956_UBIQUINONE-8; D-lactate dehydrogenase): D-Lactate + Ubiquinone-8 = Pyruvate + Ubiquinol-8
- VMH LDH_D2: Ubiquinone-8 + D-lactate => Pyruvate + Ubiquinol-8
